Organism: Ligilactobacillus salivarius (strain UCC118) (Lactobacillus salivarius)

Member: Thymidylate synthase, gene thyA (LSL_0708), UniProt Q1WU17, EC 2.1.1.45
  dUMP + (6R)-5,10-methylene-5,6,7,8-tetrahydrofolate = 7,8-dihydrofolate + dTMP [RHEA:12104]
  Location: Cytoplasm
  Function: Catalyzes the reductive methylation of 2'-deoxyuridine-5'-monophosphate (dUMP) to 2'-deoxythymidine-5'-monophosphate (dTMP) while utilizing 5,10-methylenetetrahydrofolate (mTHF) as the methyl donor and reductant in the reaction, yielding dihydrofolate (DHF) as a by-product. This enzymatic reaction provides an intracellular de novo source of dTMP, an essential precursor for DNA biosynthesis.
  Evidence for the pathway: by sequence model

Pathway: dTTP biosynthesis (pyrimidine metabolism) in Ligilactobacillus salivarius (strain UCC118) (Lactobacillus salivarius).
